Pentose Phosphate Pathway in Shigella boydii Sb227
Subsystem of iSBO_1134, a genome-scale metabolic model of Shigella boydii Sb227. It holds 12 reactions and 11 genes.

1. Glucose 6-phosphate dehydrogenase, EC 1.1.1.363, 1.1.1.49
   D-Glucose 6-phosphate + Nicotinamide adenine dinucleotide phosphate ⇌ 6-phospho-D-glucono-1,5-lactone + H+ + Nicotinamide adenine dinucleotide phosphate - reduced  (cytosol)
   Genes: zwf [SBO_1160]

2. 6-phosphogluconolactonase, EC 3.1.1.31
   6-phospho-D-glucono-1,5-lactone + H2O → 6-Phospho-D-gluconate + H+  (cytosol)
   Genes: ybhE [SBO_0654]

3. 6-phosphogluconate dehydratase, EC 4.2.1.12
   6-Phospho-D-gluconate → 2-Dehydro-3-deoxy-D-gluconate 6-phosphate + H2O  (cytosol)
   Genes: edd [SBO_1159]

4. 2-dehydro-3-deoxy-phosphogluconate aldolase, EC 4.1.2.14, 4.1.2.55
   2-Dehydro-3-deoxy-D-gluconate 6-phosphate → Glyceraldehyde 3-phosphate + Pyruvate  (cytosol)
   Genes: eda [SBO_1158]

5. Transaldolase, EC 2.2.1.2
   Glyceraldehyde 3-phosphate + Sedoheptulose 7-phosphate ⇌ D-Erythrose 4-phosphate + D-Fructose 6-phosphate  (cytosol)
   Genes: talB [SBO_0009]

6. Sedoheptulose 1,7-bisphosphate D-glyceraldehyde-3-phosphate-lyase, EC 4.1.2.13
   Sedoheptulose 1,7-bisphosphate ⇌ Dihydroxyacetone phosphate + D-Erythrose 4-phosphate  (cytosol)
   Genes: fba [SBO_3068]

7. Transketolase, EC 2.2.1.1
   D-Erythrose 4-phosphate + D-Xylulose 5-phosphate ⇌ D-Fructose 6-phosphate + Glyceraldehyde 3-phosphate  (cytosol)
   Genes: tktA [SBO_3054]

8. Transketolase, EC 2.2.1.1
   Alpha-D-Ribose 5-phosphate + D-Xylulose 5-phosphate ⇌ Glyceraldehyde 3-phosphate + Sedoheptulose 7-phosphate  (cytosol)
   Genes: tktA [SBO_3054]

9. Phosphofructokinase (s7p), EC 2.7.1.11
   ATP + Sedoheptulose 7-phosphate → ADP + H+ + Sedoheptulose 1,7-bisphosphate  (cytosol)
   Genes: pfkA [SBO_3933]

10. Phosphogluconate dehydrogenase, EC 1.1.1.44, 1.1.1.351
   6-Phospho-D-gluconate + Nicotinamide adenine dinucleotide phosphate → CO2 + Nicotinamide adenine dinucleotide phosphate - reduced + D-Ribulose 5-phosphate  (cytosol)
   Genes: gnd [SBO_0858]

11. Ribulose 5-phosphate 3-epimerase, EC 5.1.3.1
   D-Ribulose 5-phosphate ⇌ D-Xylulose 5-phosphate  (cytosol)
   Genes: rpe [SBO_3373]

12. Ribose-5-phosphate isomerase, EC 5.3.1.6
   Alpha-D-Ribose 5-phosphate ⇌ D-Ribulose 5-phosphate  (cytosol)
   Genes: rpiA [SBO_3079]